Pathway: gluconeogenesis
Organism: Caldivirga maquilingensis (strain ATCC 700844 / DSM 13496 / JCM 10307 / IC-167)

Class: Carbohydrate biosynthesis

Member: Triosephosphate isomerase, gene tpiA (Cmaq_0703), UniProt A8MCN3, EC 5.3.1.1
  D-glyceraldehyde 3-phosphate = dihydroxyacetone phosphate [RHEA:18585]
  Location: Cytoplasm
  Evidence for the pathway: by sequence model
